A KEGG ortholog group

The ortholog described above: splicing factor C9orf78
KEGG ortholog K28609
Symbol: C9ORF78

Genes in model organisms:
* Homo sapiens (human): C9orf78
* Drosophila melanogaster (fruit fly): CG7974
